Melatonin Enhances Drought Tolerance in Rice Seedlings by Modulating Antioxidant Systems, Osmoregulation, and Corresponding Gene Expression
Melatonin Enhances Drought Tolerance in Rice Seedlings by Modulating Antioxidant Systems, Osmoregulation, and Corresponding Gene Expression. Chengke Luo, et al. Int J Mol Sci. 2022 Oct;23(20):12075. PMC9603070, F10

A proposed regulatory model for mitigating the effect of exogenous melatonin on rice seedlings under drought stress. The solid boxes represent the results of the well-documented studies, and the dashed boxes represent the results of this study. The diamond boxes represent substrates, intermediates, and final products in the melatonin synthesis pathway. The boxes represent synthetases, and the colored boxes represent two rate-limiting synthetases encoded by TDC2 and ASMT1 in this study.

Text mining of the figure suggests these Homo sapiens genes: LOX, CAT, ASMT
